AMP biosynthesis via salvage pathway in Klebsiella pneumoniae subsp. pneumoniae (strain ATCC 700721 / MGH 78578)

Class: Purine metabolism

Sub-pathway: AMP from ADP
Step 1 of 1: Adenylate kinase, gene adk (KPN78578_04470), UniProt A6T5N7, EC 2.7.4.3
  AMP + ATP = 2 ADP [RHEA:12973]
  Location: Cytoplasm
  Function: Catalyzes the reversible transfer of the terminal phosphate group between ATP and AMP. Plays an important role in cellular energy homeostasis and in adenine nucleotide metabolism.
  Evidence for the pathway: by sequence model

Sub-pathway: AMP from adenine
Step 1 of 1: Adenine phosphoribosyltransferase, gene apt (KPN78578_04420), UniProt A6T5N2, EC 2.4.2.7
  AMP + diphosphate = 5-phospho-alpha-D-ribose 1-diphosphate + adenine [RHEA:16609]
  Location: Cytoplasm
  Evidence for the pathway: by sequence model
